Stat4 (MGI:MGI:103062)
Organism: Mus musculus
Type: Gene Ontology causal activity model

Annotated activities:
- Stat4 has DNA binding [direct assay: PMID 12213961]
- Stat4 acts causally upstream of or within positive regulation of gene expression [genetic interaction: PMID 22851706]
- Stat4 acts causally upstream of or within protein phosphorylation [direct assay: PMID 11489994]
- Stat4 acts causally upstream of or within positive regulation of transcription by RNA polymerase II (input Il17a) [direct assay: PMID 19666510]
- Stat4 acts causally upstream of or within cell population proliferation (acts on population of splenocyte) [direct assay: PMID 12213961]
- Stat4 acts causally upstream of or within obsolete cellular response to organic substance [direct assay: PMID 20399120]
- Stat4 acts causally upstream of or within cytokine-mediated signaling pathway (occurs in T-helper 1 cell) [direct assay: PMID 11894097]
- Stat4 acts causally upstream of or within cytokine-mediated signaling pathway [direct assay: PMID 12213961]
- Stat4 acts causally upstream of or within hematopoietic stem cell homeostasis [mutant phenotype: PMID 26880577]
- Stat4 has sequence-specific DNA binding; occurs in T-helper 1 cell [direct assay: PMID 11894097]
Other statements:
- Stat4 (located in nucleus) [direct assay: PMID 12213961]